V1-16: pathway-derived functional interactions
Reactome functional interaction network. Organism: Homo sapiens.

- V1-16 acts on [catalysis, same complex, shared input] VAV1, VAV2, VAV3.
- V1-16 acts on [catalysis] BTK, C2, C4A, C4B, GAB2, GRAP2, GRB2, ITK, LAT, LAT2, LCP2, PRKCQ, RAC1, SHC1, SOS1, TEC.
- V1-16 acts on and is acted on by [activation, catalysis, same complex, shared input] C1QA, C1QB, C1QC.
- V1-16 acts on and is acted on by [catalysis, same complex, shared input] CD247, CD3G, FCGR1A, FCGR2A, FCGR3A, IGHG1, IGHG2, IGHG3, IGHG4, IGHV, IGHV1-2, IGHV1-46, IGHV1-69, IGHV2-5, IGHV2-70, IGHV3-11, IGHV3-13, IGHV3-23, IGHV3-30, IGHV3-33, IGHV3-48, IGHV3-53, IGHV3-7, IGHV3-9, IGHV4-34, IGHV4-39, IGHV4-59, IGHV7-81, IGLC1, IGLC2, IGLC3, IGLC6, IGLC7, PLCG1, PLCG2, SYK.
- V1-16 acts on and is acted on by [catalysis, shared input] IGKC, IGKV1-12, IGKV1-16, IGKV1-17, IGKV1-33, IGKV1-39, IGKV1-5, IGKV1D-12, IGKV1D-16, IGKV2-29, IGKV2-30, IGKV2D-28, IGKV2D-30, IGKV2D-40, IGKV3-11, IGKV3-15, IGKV3-20, IGKV3D-20, IGKV4-1, IGKV5-2, IGLV, IGLV1-40, IGLV1-44, IGLV1-47, IGLV1-51, IGLV2-11, IGLV2-14, IGLV2-23, IGLV2-8, IGLV3-1, IGLV3-19, IGLV3-21, IGLV3-25, IGLV3-27, IGLV6-57, IGLV7-43, V1-11, V1-13, V1-20, V1-3, V1-5, V1-7, V1-9, V2-11, V2-15, V2-17, V2-19, V2-8, V3-2, V3-3, V3-4, V4-1, V4-2, V4-6, V5-1, V5-4, V5-6.
- V1-16 is acted on by [activation] CRP.
- V1-16 is acted on by [catalysis, same complex] LYN.
- V1-16 is acted on by [catalysis] FGR, FYN, HCK, SRC, YES1.
- V1-16 is functionally linked, without direction, to [same complex, shared input] CRK, DOCK1, ELMO1, ELMO2, FCAMR, FCER1A, FCER1G, FCGR2B, MS4A2, PIK3CA, PIK3CB, PIK3R1, PIK3R2, SERPING1.
- V1-16 is functionally linked, without direction, to [same complex] AMBP, C1R, C1S, IGHA1, IGHA2, IGHE, JCHAIN.
- V1-16 is functionally linked, without direction, to [shared input] ACTR2, ACTR3, ARPC1A, ARPC1B, ARPC2, ARPC3, ARPC4, ARPC5, MYH2, MYO1C.